mannose-1-phosphate guanylyltransferase / mannose-6-phosphate isomerase
KEGG ortholog K16011
Symbol: algA, xanB, rfbA, wbpW, pslB
EC: 2.7.7.13, 5.3.1.8

Reactions catalysed
D-Mannose 6-phosphate <=> D-Fructose 6-phosphate (R00772)
GTP + D-Mannose 1-phosphate <=> Diphosphate + GDP-mannose (R00885)
D-Mannose 6-phosphate <=> beta-D-Fructose 6-phosphate (R01819)

Pathways
Fructose and mannose metabolism (map00051)
Amino sugar and nucleotide sugar metabolism (map00520)
O-Antigen nucleotide sugar biosynthesis (map00541)
Metabolic pathways (map01100)
Biosynthesis of secondary metabolites (map01110)
Biosynthesis of nucleotide sugars (map01250)
Biofilm formation - Pseudomonas aeruginosa (map02025)

Modules
GDP-Man biosynthesis, Fru-6P => GDP-Man (M01000)
GDP-D-Rha4N biosynthesis, Fru-6P => GDP-D-Rha4N (M01006)
GDP-Man biosynthesis, Man => GDP-Man (M01015)

Functional classification
Enzymes > 2. Transferases > 2.7  Transferring phosphorus-containing groups > 2.7.7  Nucleotidyltransferases > 2.7.7.13  mannose-1-phosphate guanylyltransferase
Enzymes > 5. Isomerases > 5.3  Intramolecular oxidoreductases > 5.3.1  Interconverting aldoses and ketoses, and related compounds > 5.3.1.8  mannose-6-phosphate isomerase

Genes in model organisms
Pseudomonas aeruginosa PAO1: pslB, algA, wbpW

Cross-references
COG: COG0662 COG0836
GO: 0004475 0004476

References
Koplin R et al. Genetics of xanthan production in Xanthomonas campestris: the xanA and xanB genes are involved in UDP-glucose and GDP-mannose biosynthesis. J Bacteriol 174:191-9 (1992) PMID:1370280
Shinabarger D et al. Purification and characterization of phosphomannose isomerase-guanosine diphospho-D-mannose pyrophosphorylase. A bifunctional enzyme in the alginate biosynthetic pathway of Pseudomonas aeruginosa. J Biol Chem 266:2080-8 (1991) PMID:1846611
Stroeher UH et al. A putative pathway for perosamine biosynthesis is the first function encoded within the rfb region of Vibrio cholerae O1. Gene 166:33-42 (1995) PMID:8529891
